10 reactions in ModelSEED biochemistry, ordered through shared intermediates.

1. rxn01471 | geranyldiphosphate diphosphate-lyase (myrcene-forming) | Geranyldiphosphate => PPi + Myrcene | EC 4.2.3.15
2. rxn01472 | geranyl-diphosphate diphosphate-lyase (cyclizing, terpinolene-forming) | Geranyldiphosphate => PPi + Terpinolene | EC 4.2.3.113
3. rxn01473 | geranyl-diphosphate diphosphate-lyase [cyclizing; (4S)-limonene-forming] | Geranyldiphosphate => PPi + Limonene | EC 4.2.3.16
4. rxn04018 | geranyl-diphosphate diphosphate-lyase [cyclizing, (-)-alpha-pinene-forming] | Geranyldiphosphate => PPi + alpha-Pinene | EC 4.2.3.119
5. rxn04019 | geranyl-diphosphate diphosphate-lyase [cyclizing, (-)-beta-pinene-forming] | Geranyldiphosphate => PPi + beta-Pinene | EC 4.2.3.120
6. rxn16809 | geranyl-diphosphate diphosphate-lyase [(E)-beta-ocimene-forming] | Geranyldiphosphate => PPi + beta-Ocimene | EC 4.2.3.-, 4.2.3.106
7. rxn16811 | geranyl-diphosphate diphosphate-lyase (cyclizing, 1,8-cineole-forming) | H2O + Geranyldiphosphate <=> PPi + 1,8-Cineol | EC 4.2.3.108
8. rxn16817 | geranyl-diphosphate diphosphate-lyase [cyclizing, (+)-camphene-forming] | Geranyldiphosphate <=> PPi + (+)-Camphene | EC 4.2.3.116
9. rxn24046 | RXN-5103.c | Geranyldiphosphate => PPi + CPD-4893 | EC 4.2.3.-
10. rxn24054 | RXN-5123.c | Geranyldiphosphate => PPi + (Z)-beta-ocimene | EC 4.2.3.-

These steps belong to the MetaCyc pathway monoterpene biosynthesis.
Classes: Monoterpenoid Biosynthesis; Generation of Precursor Metabolite and Energy; Terpenoid Biosynthesis; Secondary Metabolite Biosynthesis